SETD7 acts as a positive regulator of smoothened signaling by mediating methylation of GLI3 transcription activator, promoting its activity (Human).
GO-CAM causal activity model. Organism: Homo sapiens.

Activities:
1. protein-lysine N-methyltransferase activity, enabled by SETD7 [PMID 27146893]
   input: GLI3 [PMID 27146893]
   part of: positive regulation of smoothened signaling pathway [PMID 27146893]
   directly positively regulates (+) step 2 (GLI3 DNA-binding transcription activator activity, RNA polymerase II-specific) [PMID 27146893]

2. DNA-binding transcription activator activity, RNA polymerase II-specific, enabled by GLI3 [PMID 10075717]
   occurs in: nucleus [PMID 38968120]
   part of: smoothened signaling pathway [PMID 10075717]

Gene products: GLI3, SETD7